Riboflavin biosynthesis in Spinacia oleracea (Spinach)

Class: Cofactor biosynthesis

Sub-pathway: riboflavin from 2-hydroxy-3-oxobutyl phosphate and 5-amino-6-(D-ribitylamino)uracil
Step 1 of 2: 6,7-dimethyl-8-ribityllumazine synthase, chloroplastic, UniProt Q9XH32, EC 2.5.1.78
  (2S)-2-hydroxy-3-oxobutyl phosphate + 5-amino-6-(D-ribitylamino)uracil = 6,7-dimethyl-8-(1-D-ribityl)lumazine + phosphate + 2 H2O + H(+) [RHEA:26152]
  Location: Plastid, chloroplast
